Category: Cation-Chloride Cotransporter (CCC)
Organism: Homo sapiens
Source: TCDB, family

Members (9):
1. SLC12A1, SLC12A2, SLC12A3, SLC12A4, SLC12A5, SLC12A6, SLC12A7, SLC12A8, SLC12A9